Category: Vascular Diseases
Organism: Homo sapiens
Source: DisGeNet, disease

Members (16):
- ADM2, AHR, ALDH2, EPO, FBLN5, GCG, HGF, MTHFR, MYL9, MYLK, PKD2, SLC12A3, SOD2, TIMP1, TNF, VKORC1